# asnB-ytnA

Organism: Bacillus subtilis 168
Source: DBTBS 4.1

Genes
Genes Synonyms Direction Genome position Function COG ID
asnB asn - 3125777..3127675 COG0367E
ytnA
- 3124250..3125641 COG1113E

Operon evidence: Northern blotting (3.8 kb transcript)
Reference: Yoshida K, et al. (1999), Genbank AF008220
Comments: The Northern blotting results did not give conclusive evidence that asnB and ytnA belong to the same operon. Genbank entry AF008220 suggests the existence of a terminator between asnB and ytnA.

Promoters

No Data

Terminator

Terminator sequence Absolute position Position from stop codon Free energy [kcal/mol] Downstream of
AAAAAGAGCTCCCAGTGGGCTCTTTTTGTGTGTGCTC
     >>>>>>     <<<<<<
3124227..3124243
7..23
-9.4
ytnA
